Transcriptional activity of SMAD2/SMAD3:SMAD4 heterotrimer

Organism: Homo sapiens
Source: Reactome R-HSA-2173793; GO: DNA-templated transcription (GO:0006351)

In the nucleus, SMAD2/3:SMAD4 heterotrimer complex acts as a transcriptional regulator. The activity of SMAD2/3 complex is regulated both positively and negatively by association with other transcription factors (Chen et al. 2002, Varelas et al. 2008, Stroschein et al. 1999, Wotton et al. 1999). In addition, the activity of SMAD2/3:SMAD4 complex can be inhibited by nuclear protein phosphatases and ubiquitin ligases (Lin et al. 2006, Dupont et al. 2009).
PMID: 12150994, 19135894, 18568018, 10531062, 16751101, 10199400

Parent pathway: Signaling by TGF-beta Receptor Complex; Generic Transcription Pathway
Sub-pathways:
- Downregulation of SMAD2/3:SMAD4 transcriptional activity
- SMAD2/SMAD3:SMAD4 heterotrimer regulates transcription

Participating genes (sub-pathways included) (51): ATP1B4, CCNC, CCNK, CCNT1, CCNT2, CDK8, CDK9, CDKN2B, COL1A2, E2F4, E2F5, EP300, FURIN, HDAC1, JUNB, MAPK1, MAPK3, MEN1, MYC, NCOR1, NCOR2, NEDD4L, PARP1, PPM1A, RBL1, RNF111, RPS27A, SERPINE1, SKI, SKIL, SMAD2, SMAD3, SMAD4, SMAD7, SMURF2, SNW1, SP1, STAT1, TFDP1, TFDP2, TGIF1, TGIF2, TRIM33, UBA52, UBB, UBC, UBE2D1, UBE2D3, USP9X, WWTR1, YBX1